Target: hsa-let-7c-5p
Organism: Homo sapiens
Identifier: MIMAT0000064

Regulation collected from pathway and interaction resources:
LIN28A (Protein lin-28 homolog A) represses transcription of hsa-let-7c-5p [TransmiR; PMID 20935637, 21045151]
AGO2 (Protein argonaute-2) induces transcription of hsa-let-7c-5p [TransmiR; PMID 19064005]
AR (Androgen receptor) represses transcription of hsa-let-7c-5p [TransmiR; PMID 23503464]
ESR1 (Estrogen receptor) induces transcription of hsa-let-7c-5p [TransmiR; PMID 25388283]
EZH2 (Histone-lysine N-methyltransferase EZH2) represses transcription of hsa-let-7c-5p [TransmiR; PMID 22370893]
FOXO3 (Forkhead box protein O3) induces transcription of hsa-let-7c-5p [TransmiR; PMID 28398822]
HOXA10 (Homeobox protein Hox-A10) induces transcription of hsa-let-7c-5p [TransmiR; PMID 24736844]
KHSRP (Far upstream element-binding protein 2) regulates transcription of hsa-let-7c-5p [TransmiR; PMID 22844247]
LIN28B (Protein lin-28 homolog B) represses transcription of hsa-let-7c-5p [TransmiR; PMID 21482675]
MYC (Myc proto-oncogene protein) represses transcription of hsa-let-7c-5p [TransmiR; PMID 19211792]
PRDM1 (PR domain zinc finger protein 1) represses transcription of hsa-let-7c-5p [TransmiR; PMID 23298838]
TRIM32 (E3 ubiquitin-protein ligase TRIM32) induces transcription of hsa-let-7c-5p [TransmiR; PMID 19269368]